MNXR186306: reaction in the MetaNetX namespace

Reaction: ambiguine H + 2-oxoglutarate + H(+) + O2 + chloride = ambiguine A + CO2 + succinate + H2O
Mass and charge balanced.

The same reaction in each source database:
- ModelSEED rxn45448: O2 + 2-Oxoglutarate + H+ + Cl- + ambiguine H = H2O + CO2 + Succinate + ambiguine A
